Organism: Akkermansia muciniphila (strain ATCC BAA-835 / DSM 22959 / JCM 33894 / BCRC 81048 / CCUG 64013 / CIP 107961 / Muc)

Sub-pathway: pyruvate from D-glyceraldehyde 3-phosphate
Step 2 of 5: Phosphoglycerate kinase, gene pgk (Amuc_1418), UniProt B2UKW8, EC 2.7.2.3
  (2R)-3-phosphoglycerate + ATP = (2R)-3-phospho-glyceroyl phosphate + ADP [RHEA:14801]
  Location: Cytoplasm
  Evidence for the pathway: by sequence model
Step 3 of 5: 2,3-bisphosphoglycerate-independent phosphoglycerate mutase, gene gpmI (Amuc_0309), UniProt B2UMU5, EC 5.4.2.12
  (2R)-2-phosphoglycerate = (2R)-3-phosphoglycerate [RHEA:15901]
  Cofactors: Mn(2+)
  Evidence for the pathway: by sequence model

Pathway: glycolysis (carbohydrate degradation) in Akkermansia muciniphila (strain ATCC BAA-835 / DSM 22959 / JCM 33894 / BCRC 81048 / CCUG 64013 / CIP 107961 / Muc).
